Caption: Cytotoxic pathways of Pseudomonas exotoxin A (ExoA). After cleavage of the C-terminal lysine (K) by plasma carboxypeptidases (PCPs), ExoA binds to the CD91 receptor on the cell membrane (CM) and can then exploit different pathways to reach the endoplasmic reticulum (ER). On the one side, ExoA is internalized via clathrin-coated pits (CCPs) into the cell. This is followed by furin cleavage in the early endosomes (EEs) in cooperation with protein disulfide isomerase (PDI) and chaperones (Chaps). Then, the enzymatic active ExoA fragment travels via late endosomes (LEs) in a Rab9-dependent manner to the trans-Golgi network (TGN). After binding to the KDEL receptor (KDEL-R), ExoA is transported to the ER under control of the tyrosine kinase Src. On the other side, CD91-bound ExoA can associate with detergent-resistant microdomains (DRMs) and is transported via caveosomes (CSs) to the EE in a Rab5-dependent manner. After cleavage in the EE, the toxic ExoA fragment directly travels to the ER via a lipid-dependent sorting pathway under the control of Rab6. ExoA fragments in the ER are secreted via the translocon Sec61p into the cytosol, where they inhibit the protein synthesis by ADP-ribosylating the eukaryotic elongation factor 2 (eEF2) at the ribosomes (Rs). This finally leads to apoptosis of the host cell. Figure was taken from reference [].
Paper: Development of Anti-Virulence Therapeutics against Mono-ADP-Ribosyltransferase Toxins. Miguel R. Lugo, et al. Toxins (Basel). 2021 Jan;13(1):16. PMC7824265, F4
Pathway figure: Cytotoxic pathways of Pseudomonas exotoxin A (ExoA)
